ATPAF2 (ATP synthase mitochondrial F1 complex assembly factor 2)
Signalling relations curated in SPIKE. Organism: Homo sapiens.

Interacts with: ATP5F1A (Y2H) [PMID 17145710]; ATP5PF (Y2H) [PMID 11410595]